One subsystem of Published model iRS1563, a genome-scale metabolic model of Zea mays: 26 reactions and 32 genes.
The model file names no subsystems; reactions are grouped by the subsystem or pathway that their identifiers have in BiGG, VMH, KEGG or MetaCyc, so a group may be only a fragment of its pathway.

reaction | equation | compartment | EC | gene rule | PMID
salicylaldehyde:NAD+ oxidoreductase | H2O + NAD+ + Salicylaldehyde ⇌ NADH + 2 H+ + Salicylate | cytoplasm | - | LOC103647610 | -
salicylaldehyde:NAD+ oxidoreductase | H2O + NAD+ + Salicylaldehyde ⇌ NADH + 2 H+ + Salicylate | plastid | - | LOC100501848 or LOC100501848 | -
rxn02878 | Oxygen + Naphthalene-1,2-diol ⇌ H+ + 2-Hydroxychromene-2-carboxylate | cytoplasm | - | LOC100273566 | -
rxn03485 | trans-O-Hydroxybenzylidenepyruvate ⇌ 2-Hydroxychromene-2-carboxylate | cytoplasm | - | LOC100282854 and LOC100273876 and LOC100280420 and LOC100280420 | -
rxn04714 | Naphthyl-2-methyl-succinyl-CoA → 2 H+ + Naphthyl-2-methylene-succinyl-CoA | cytoplasm | - | LOC606449 | -
rxn04715 | H2O + Naphthyl-2-methylene-succinyl-CoA ⇌ Naphthyl-2-hydroxymethyl-succinyl CoA | cytoplasm | - | LOC541990 or LOC541990 or LOC100216831 or LOC541990 or LOC103650740 or LOC542587 or LOC103650740 or LOC542587 or LOC541990 or LOC541990 or LOC541828 or LOC541991 | -
rxn04716 | Naphthyl-2-hydroxymethyl-succinyl CoA → 2 H+ + Naphthyl-2-oxomethyl-succinyl-CoA | cytoplasm | - | LOC100281186 | -
rxn04717 | CoA + Naphthyl-2-oxomethyl-succinyl-CoA → Succinyl-CoA + 2-Naphthoyl-CoA | cytoplasm | - | LOC100382449 | -
rxn07671 | H2O + 2-Naphthoyl-CoA ⇌ CoA + H+ + 2-Naphthoic acid | cytoplasm | - | - | -
rxn04737 | H2O + NAD+ + 2-Naphthaldehyde ⇌ NADH + 2 H+ + 2-Naphthoic acid | cytoplasm | - | LOC100285830 | -
rxn04720 | Oxygen + 1,2-Dihydroxy-8-methylnaphthalene ⇌ H+ + 2-Hydroxy-8-methylchromene-2-carboxylate | cytoplasm | - | LOC100280465 | -
rxn04722 | H2O + 2-Hydroxy-3-methylbenzalpyruvate ⇌ Pyruvate + 3-Methylsalicylaldehyde | cytoplasm | - | LOC541990 or LOC541990 or LOC100216831 or LOC541990 or LOC103650740 or LOC542587 or LOC103650740 or LOC542587 or LOC541990 or LOC541990 or LOC541828 or LOC541991 | -
rxn03484 | Pyruvate + Salicylaldehyde ⇌ H2O + trans-O-Hydroxybenzylidenepyruvate | cytoplasm | - | LOC100280420 or LOC100273876 | -
rxn04732 | H2O + 2-Hydroxy-3-carboxybenzalpyruvate ⇌ Pyruvate + 3-Formylsalicylic acid | cytoplasm | - | LOC103646265 | -
rxn04733 | H2O + Oxygen + 3-Formylsalicylic acid ⇌ H2O2 + H+ + 2-Hydroxyisophthalic acid | cytoplasm | - | LOC100285949 and LOC100382378 and LOC103625925 | -
rxn04734 | H+ + 2-Hydroxyisophthalic acid → CO2 + Salicylate | cytoplasm | - | LOC100383579 and LOC100383579 | -
rxn04723 | H2O + NAD+ + 3-Methylsalicylaldehyde ⇌ NADH + 2 H+ + 3-Methylsalicylate | cytoplasm | - | LOC100273383 | -
rxn04725 | NADH + Oxygen + H+ + 1-Methylnaphthalene ⇌ H2O + NAD+ + 1-Hydroxymethylnaphthalene | cytoplasm | - | LOC541990 or LOC541990 or LOC100216831 or LOC541990 or LOC103650740 or LOC542587 or LOC103650740 or LOC542587 or LOC541990 or LOC541990 or LOC541828 or LOC541991 | -
alcohol:NAD+ oxidoreductase | NAD+ + 1-Hydroxymethylnaphthalene → NADH + H+ + 1-Naphthaldehyde | cytoplasm | - | LOC100382449 | -
rxn04727 | H2O + NAD+ + 1-Naphthaldehyde ⇌ NADH + 2 H+ + 1-Naphthoic acid | cytoplasm | - | LOC100281893 | -
rxn04729 | cis-1,2-Dihydroxy-1,2-dihydro-8-carboxynaphthalene → 2 H+ + 1,2-Dihydroxy-8-carboxynaphthalene | cytoplasm | - | LOC778431 | -
rxn04730 | Oxygen + 1,2-Dihydroxy-8-carboxynaphthalene ⇌ H+ + 2-Carboxy-2-hydroxy-8-carboxychromene | cytoplasm | - | GRMZM2G165998 | -
rxn04735 | NADH + Oxygen + H+ + 2-Methylnaphthalene ⇌ H2O + NAD+ + (2-Naphthyl)methanol | cytoplasm | - | LOC100193894 or LOC100193894 or LOC100193894 or GRMZM2G379044 | -
alcohol:NAD+ oxidoreductase | NAD+ + (2-Naphthyl)methanol → NADH + H+ + 2-Naphthaldehyde | cytoplasm | - | GRMZM2G036650 | -
rxn04747 | cis-1,2-Dihydroxy-1,2-dihydro-7-methylnaphthalene ⇌ 4-Methylsalicylate | cytoplasm | - | LOC100273566 and LOC100283232 and GRMZM2G151087 | -
rxn04747 | cis-1,2-Dihydroxy-1,2-dihydro-7-methylnaphthalene ⇌ 4-Methylsalicylate | plastid | - | LOC541936 | -

Subsystem: Naphthalene degradation